Porphyromonas gingivalis lipopolysaccharide (O-LPS) biosynthesis (final steps)

Organisms with evidence: not recorded in this copy
Source: MetaCyc
The source copy stores no step order; order and directions below are inferred from shared metabolites.

Identifier: PWY-8422
Pathway class: Lipopolysaccharide Biosynthesis (Final Steps)
Expected taxonomic range: Porphyromonas

Reaction steps:
1. P. gingivalis capped core I-lipid A (penta-acylated) + Porphyromonas gingivalis W50 O antigen => P. gingivalis O-LPS + di-trans,octa-cis-undecaprenyl diphosphate + H+ (EC 2.3.1.-; RXN-22254)
   enzyme: O-antigen ligase, gene not recorded
2. reaction without a stored equation (RXN-23617)
